Targeting the Transforming Growth FactorB Signaling Pathway in Human Cancer
Targeting the Transforming Growth Factor-β Signaling Pathway in Human Cancer. Nagathihalli S Nagaraj, et al. Expert Opin Investig Drugs. ;19(1):77-91. PMC2796203, F2

The TGF-β signaling pathway offers many different avenues for therapeutic intervention, each of which offers advantages and drawbacks. Current therapeutic approaches for modulating TGF-β signaling involve antagonism of TGF-β ligand binding to the heteromeric receptor complex with isoform-selective antibodies as large molecule inhibitors, such as metelimumab (for TGF-β2) and lerdelimumab (for TGF-β2/3) from Genzyme, and pan-TGF-β antibodies such as GC-1008 (Genzyme), ID-11 (Genzyme), SR-2F (NCI/NIH) and 2G7 (Genentech) antibodies, or soluble TGFβRII receptor fusion proteins (Biogen). Alternatively, the intracellular inhibition of the TGFβRI kinase can be achieved with small molecule inhibitors, such as SB431542 and SB505124 from GlaxoSmithKline; LY580276, LY550410, LY364947, LY573636 and LY2157299 from Eli Lilly; SD093 and SD208 from Scios. Other inhibitors for TGF-β receptor kinase are NPC30345 (Scios), Ki-26894 (Kirin brewery), SM16, A-83-01 (Kyoto Pharma), SX-007 (Scios) and IN-1130 (In2Gen), and dual inhibitors of both the TGFβRI and TGFβRII kinases, such as LY2109761 (Eli Lilly). Alternatively, expression of TGF-β isoforms can be affected by antisense technology targeting mRNA sequence-specific degradation, such as AP-12009 and AP-11014 which were developed by Antisense Pharma and targeted to TGFβII and TGFβI, respectively. SIS3 is a selective chemical inhibitor of Smad3 activation and Smad3-mediated DNA binding and gene expression.

Possible Homo sapiens genes, matched automatically to the figure's text: TGFBR1, SMAD2, SMAD3, SMAD7, SMAD4
